Organism: Homo sapiens
Type: enzyme
EC: 4.1.2.13
General function: Involved in fructose-bisphosphate aldolase activity
Domains: Glycolytic (PF00274)

Reactions
reaction R01068 (experimental data)
reaction R01070 (experimental data)
reaction R01829 (experimental data)
reaction R02568 (experimental data)

Associated metabolites
Dihydroxyacetone phosphate (PMID 17139284, 17016423, 10592235); Fructose 1,6-bisphosphate; Glyceraldehyde 3-phosphate; Fructose 1-phosphate; Zinc; D-Erythrose 4-phosphate; Sedoheptulose 1,7-bisphosphate; Glyceraldehyde

Pathways
Fructose and mannose metabolism (map00051); Fructose and mannose metabolism (map00051); Fructose intolerance, hereditary (SMP00725); Fructosuria (SMP00561); glycolysis; Glycolysis / Gluconeogenesis (map00010); Pentose phosphate pathway (map00030); Warburg Effect (SMP00654)

Gene Ontology
Biological process: response to cAMP; fructose 1,6-bisphosphate metabolic process; glycolysis; response to copper ion; cellular response to extracellular stimulus; fructose catabolic process; NADH oxidation; positive regulation of ATPase activity; response to amino acid stimulus; response to fructose stimulus; response to interleukin-6; vacuolar proton-transporting V-type ATPase complex assembly; response to glucocorticoid stimulus; gluconeogenesis; cellular response to insulin stimulus; response to starvation; response to drug; liver development; response to zinc ion
Cellular component: plasma membrane; cytosol; centriolar satellite; rough endoplasmic reticulum membrane; smooth endoplasmic reticulum membrane; nucleus; perinuclear region of cytoplasm; lysosome
Function: catalytic activity; carbon-carbon lyase activity; lyase activity; fructose-bisphosphate aldolase activity; aldehyde-lyase activity
Molecular function: phosphatidylcholine binding; cytoskeletal protein binding; ATPase binding; fructose binding; fructose-bisphosphate aldolase activity
Process: glycolysis; glucose catabolic process; glucose metabolic process; hexose metabolic process; monosaccharide metabolic process; alcohol metabolic process; small molecule metabolic process; metabolic process

References
PMID 15164053, PMID 6548561, PMID 2410860, PMID 6585824, PMID 2830249, PMID 3016456, PMID 2649152, PMID 6689266, PMID 11679716, PMID 8535439, PMID 3383242, PMID 1967768, PMID 8299883, PMID 7717389, PMID 8162030, PMID 2336380, PMID 10024431, PMID 10970798, PMID 12205126, PMID 15532022, PMID 15880727

Protein: Fructose-bisphosphate aldolase B (gene ALDOB, UniProt P05062, HMDBP00980, locus 9q21.3-q22.2); also called Liver-type aldolase